phenol degradation II (anaerobic)

Source: MetaCyc pathway diagram

Identifier: PHENOLDEG-PWY

Processes:
1. CO2 + phenyl phosphate + H2O <=> 4-hydroxybenzoate + phosphate + H+
   catalysed by: phenyl phosphate carboxylase
2. coenzyme A + ATP + 4-hydroxybenzoate => 4-hydroxybenzoyl-CoA + diphosphate + AMP
   catalysed by: 4-hydroxybenzoate-CoA ligase (inhibited by 2,4-dihydroxybenzoate); HbaA
3. a reduced 2[4Fe-4s] ferredoxin + 2 H+ + 4-hydroxybenzoyl-CoA => benzoyl-CoA + H2O + an oxidized 2[4Fe-4s] ferredoxin
   catalysed by: 4-hydroxybenzoyl-CoA reductase (HcrA, HcrB, HcrC); 4-hydroxybenzoyl-CoA reductase (HbaC, HbaD, HbaB)
4. phenyl phosphate + H2O => phenol + phosphate
